GZMA (granzyme A (granzyme 1, cytotoxic T-lymphocyte-associated serine esterase 3))
Signalling relations curated in SPIKE. Organism: Homo sapiens.

- Downstream: GZMA inhibits (-) SET by protein degradation [Ch?vez-Gal?n 2009, PMID 19254476]
- Downstream: GZMA activates (+) IL1B by proteolytic processing [Ch?vez-Gal?n 2009, PMID 19254476]
- Downstream: GZMA inhibits (-) APEX1 by protein degradation [Fan 2003, PMID 12524539]
- Downstream: GZMA inhibits (-) HMGB2 by protein degradation [Fan 2002, PMID 11909973]
- Interacts with: NUCLEOLIN (IP) [PMID 16189514]; SET (IP) [PMID 16189514]; GZMA [PMID 12819770]; GZMA [PMID 12819770]; HMGB2 (IP) [PMID 16189514]